A compound

## Properties
- Formula: C20H32O4
- Exact mass: 336.2301
- Mol weight: 336.46

## Reactions
- 15(S)-HPETE <=> this compound (R07042, EC 1.14.14.1)
- this compound + H2O <=> 11,12,15-THETA (R07044, EC 1.14.14.1)

## Pathways
- Arachidonic acid metabolism (map00590)
- Metabolic pathways (map01100)

## Classification
- Lipids > FA  Fatty acyls > FA03 Eicosanoids > FA0308 Epoxyeicosatrienoic acids

This compound is 15H-11,12-EETA.
KEGG compound C14781
Also called: 15-Hydroxy-11,12-epoxyeicosatrienoic acid; (5Z,8Z,13E)-(15S)-11,12-Epoxy-15-hydroxyeicosa-5,8,13-trienoic acid; (5Z,8Z,13E)-(15S)-11,12-Epoxy-15-hydroxyicosa-5,8,13-trienoic acid

## Cross-references
- PubChem: 17395779
- ChEBI: 34160
- LIPIDMAPS: LMFA03080007
- NIKKAJI: J2.789.311B
